Organism: Acinetobacter baumannii (strain AB307-0294)

Sub-pathway: L-arginine from L-ornithine and carbamoyl phosphate
Step 3 of 3: Argininosuccinate lyase, gene argH (ABBFA_003274), UniProt B7H1L9, EC 4.3.2.1
  2-(N(omega)-L-arginino)succinate = fumarate + L-arginine [RHEA:24020]
  Location: Cytoplasm
  Evidence for the pathway: by sequence model

Sub-pathway: N(2)-acetyl-L-ornithine from L-glutamate
Step 2 of 4: Acetylglutamate kinase, gene argB (ABBFA_002726), UniProt B7GYK7, EC 2.7.2.8
  N-acetyl-L-glutamate + ATP = N-acetyl-L-glutamyl 5-phosphate + ADP [RHEA:14629]
  Location: Cytoplasm
  Function: Catalyzes the ATP-dependent phosphorylation of N-acetyl-L-glutamate.
  Evidence for the pathway: by sequence model
Step 3 of 4: N-acetyl-gamma-glutamyl-phosphate reductase, gene argC (ABBFA_001541), UniProt B7H211, EC 1.2.1.38
  N-acetyl-L-glutamate 5-semialdehyde + phosphate + NADP(+) = N-acetyl-L-glutamyl 5-phosphate + NADPH + H(+) [RHEA:21588]
  Location: Cytoplasm
  Function: Catalyzes the NADPH-dependent reduction of N-acetyl-5-glutamyl phosphate to yield N-acetyl-L-glutamate 5-semialdehyde.
  Evidence for the pathway: by sequence model

Pathway: L-arginine biosynthesis (amino-acid biosynthesis) in Acinetobacter baumannii (strain AB307-0294).
